iron(III)-ascorbic acid complex
Homo sapiens, Comparative Toxicogenomics Database, MeSH C061126

Interactions in context:
- [iron(III)-ascorbic acid complex results in increased abundance of Reactive Oxygen Species] affects the reaction [KCNH2 protein affects the transport of Potassium] (PMID 9326673)
- [iron(III)-ascorbic acid complex results in increased abundance of Reactive Oxygen Species] which affects the activity of KCNH2 protein (PMID 9326673)
